Sources and clearance mechanisms of circulating T3 in humans
Paradigms of Dynamic Control of Thyroid Hormone Signaling. Antonio C Bianco, et al. Endocr Rev. 2019 Aug;40(4):1000-1047. PMC6596318, Figure 3

Sources and clearance mechanisms of circulating T3 in humans. The daily T3 production in a 70-kg adult individual is ∼30 μg/d. The thyroid gland contributes with ∼5 μg/d and the rest is produced outside of the thyroid parenchyma via two deiodinase-mediated pathways, D1 and D2; the latter is the most important source of circulating T3 in humans. Even though the thyroid contributes with a small fraction of the circulating T3, thyroidal T3 secretion is upregulated in response to TSH stimulation. This occurs through an increase in the T3/T4 ratio in the thyroglobulin and through increased thyroidal conversion of T4 to T3. Through this mechanism and the homeostatic changes in deiodinase activity, circulating levels of T3 are maintained fairly stable throughout the day. T3 is cleared from the circulation by deiodination via the D3 pathway that converts T3 to T2, as well as hepatic glucuronidation and sulfation, the latter followed by deiodination via the D1 pathway. In cells expressing D1, the T3 residence time inside the cells is relatively short, that is, ∼30 minutes, whereas in D2-expressing cells the residence time is several hours. This is probably the result of distinct subcellular localization of D1 vs D2, plasma membrane vs ER, respectively. Additionally, T3 produced in D2-expressing cells finds its way to the cell nucleus and binds to TRs, triggering biological effects. See reviews for more details (). [Adapted with permission from “Hypothyroidism, thyroid hormones and deiodinases.” www.BiancoLab.org.]
